FAS-FAF-FADD-DAXX-Caspase10 complex

Organism: Homo sapiens

Regulation
Tumor necrosis factor ligand superfamily member 6 activates (+) FAS-FAF-FADD-DAXX-Caspase10 complex

Subunits
Tumor necrosis factor receptor superfamily member 6 (FAS, UniProt P25445). Receptor for TNFSF6/FASLG. The adapter molecule FADD recruits caspase-8 to the activated receptor. The resulting death-inducing signaling complex (DISC) performs caspase-8 proteolytic activation which initiates the subsequent cascade of caspases (aspartate-specific cysteine proteases) mediating apoptosis. FAS-mediated apoptosis may have a role in the induction of peripheral tolerance, in the antigen-stimulated suicide of mature T-cells, or both. The secreted isoforms 2 to 6 block apoptosis (in vitro).
FAS-associated factor 1 (FAF1, UniProt Q9UNN5). Ubiquitin-binding protein (PubMed:19722279). Required for the progression of DNA replication forks by targeting DNA replication licensing factor CDT1 for degradation (PubMed:26842564). Potentiates but cannot initiate FAS-induced apoptosis (By similarity).
FAS-associated death domain protein (FADD, UniProt Q13158). Apoptotic adaptor molecule that recruits caspase-8 or caspase-10 to the activated Fas (CD95) or TNFR-1 receptors. The resulting aggregate called the death-inducing signaling complex (DISC) performs caspase-8 proteolytic activation. Active caspase-8 initiates the subsequent cascade of caspases mediating apoptosis. Involved in interferon-mediated antiviral immune response, playing a role in the positive regulation of interferon signaling.
Caspase-10 (CASP10, UniProt Q92851), EC 3.4.22.63. Involved in the activation cascade of caspases responsible for apoptosis execution. Recruited to both Fas- and TNFR-1 receptors in a FADD dependent manner. May participate in the granzyme B apoptotic pathways. Cleaves and activates caspase-3, -4, -6, -7, -8, and -9. Hydrolyzes the small- molecule substrates, Tyr-Val-Ala-Asp-|-AMC and Asp-Glu-Val-Asp-|-AMC.
Death domain-associated protein 6 (DAXX, UniProt Q9UER7). Transcription corepressor known to repress transcriptional potential of several sumoylated transcription factors. Down-regulates basal and activated transcription. Its transcription repressor activity is modulated by recruiting it to subnuclear compartments like the nucleolus or PML/POD/ND10 nuclear bodies through interactions with MCSR1 and PML, respectively. Seems to regulate transcription in PML/POD/ND10 nuclear bodies together with PML and may influence TNFRSF6-dependent apoptosis thereby. Inhibits transcriptional activatiopn of PAX3 and ETS1 through direct protein-protein interactions. Modulates PAX5 activity; the function seems to involve CREBBP. Acts as an adapter protein in a MDM2-DAXX-USP7 complex by regulating the RING-finger E3 ligase MDM2 ubiquitination activity. Under non-stress condition, in association with the deubiquitinating USP7, prevents MDM2 self-ubiquitination and enhances the intrinsic E3 ligase activity of MDM2 towards TP53, thereby promoting TP53 ubiquitination and subsequent proteasomal degradation. Upon DNA damage, its association with MDM2 and USP7 is disrupted, resulting in increased MDM2 autoubiquitination and consequently, MDM2 degradation, which leads to TP53 stabilization. Acts as histone chaperone that facilitates deposition of histone H3.3. Acts as targeting component of the chromatin remodeling complex ATRX:DAXX which has ATP-dependent DNA translocase activity and catalyzes the replication-independent deposition of histone H3.3 in pericentric DNA repeats outside S-phase and telomeres, and the in vitro remodeling of H3.3-containing nucleosomes. Does not affect the ATPase activity of ATRX but alleviates its transcription repression activity. Upopn neuronal activation asociates with regulatory elements of selected immediate early genes where it promotes deposition of histone H3.3 which may be linked to transcriptional induction of these genes. Required for the recruitment of histone H3.3:H4 dimers to PML-nuclear bodies (PML-NBs); the process is independent of ATRX and facilitated by ASF1A; PML-NBs are suggested to function as regulatory sites for the incorporation of newly synthesized histone H3.3 into chromatin. In case of overexpression of centromeric histone variant CENPA (as found in various tumors) is involved in its mislocalization to chromosomes; the ectopic localization involves a heterotypic tetramer containing CENPA, and histones H3.3 and H4 and decreases binding of CTCF to chromatin. Proposed to mediate activation of the JNK pathway and apoptosis via MAP3K5 in response to signaling from TNFRSF6 and TGFBR2. Interaction with HSPB1/HSP27 may prevent interaction with TNFRSF6 and MAP3K5 and block DAXX-mediated apoptosis. In contrast, in lymphoid cells JNC activation and TNFRSF6-mediated apoptosis may not involve DAXX. Shows restriction activity towards human cytomegalovirus (HCMV).